# PASK (PAS domain containing serine/threonine kinase)

Organism: Homo sapiens
Source: Phospho.ELM

Substrates and sites (1):
- PASK (PAS domain containing serine/threonine kinase): T1161 AYLERGKLFYTFCGTIEYCAP; T1165 RGKLFYTFCGTIEYCAPEVLM; PMID 11459942
